MNXR203566: reaction in the MetaNetX namespace

Reaction: L-alanine (MNXM1105732) + 2-oxo-3-sulfanylpropanoate (MNXM1214) = pyruvate (MNXM23) + L-cysteine (MNXM738068)
Mass and charge balanced.
Compounds:
- L-alanine (MNXM1105732; chebi:57972), C3H7NO2, charge 0, SMILES C[C@H]([NH3+])C(=O)[O-]
- 2-oxo-3-sulfanylpropanoate (MNXM1214; chebi:57678), C3H3O3S, charge -1, SMILES O=C([O-])C(=O)CS
- pyruvate (MNXM23; chebi:15361), C3H3O3, charge -1, SMILES CC(=O)C(=O)[O-]
- L-cysteine (MNXM738068; chebi:35235), C3H7NO2S, charge 0, SMILES [NH3+][C@@H](CS)C(=O)[O-]

The same reaction in each source database:
- Rhea 82415: L-cysteine + pyruvate = 2-oxo-3-sulfanylpropanoate + L-alanine
